dTDP 1-ester with (6S)-5,6-dihydro-4-hydroxy-6-methyl-5-oxo-2H-pyran (cpd08728) in ModelSEED biochemistry

formula C16H20N2O14P2, charge -2, mass 525.0; SMILES Cc1cn([C@H]2C[C@H](O)[C@@H](COP(=O)([O-])OP(=O)([O-])O[C@@H]3CC(=O)C(=O)[C@H](C)O3)O2)c(=O)[nH]c1=O; InChIKey FHKRUUVTZNTHKJ-MAMCYAMTSA-L

Synonyms: dTDP-2,6-dideoxy-L-glycero-hex-2-enos-4-ulose

KEGG C11931

Formed in:
- dTDP 1-ester with (6R)-5,6-dihydro-4-hydroxy-6-methyl-5-oxo-2H-pyran <=> dTDP 1-ester with (6S)-5,6-dihydro-4-hydroxy-6-methyl-5-oxo-2H-pyran (rxn04302)
- dTDP 1-ester with 2,6-dideoxy-L-erythro-hexopyranos-3-ulose => 2 H+ + dTDP 1-ester with (6S)-5,6-dihydro-4-hydroxy-6-methyl-5-oxo-2H-pyran (rxn04303)
- dTDP-4-oxo-2,6-dideoxy-L-mannose => 2 H+ + dTDP 1-ester with (6S)-5,6-dihydro-4-hydroxy-6-methyl-5-oxo-2H-pyran (rxn15758)
Consumed in:
- dTDP 1-ester with (6S)-5,6-dihydro-4-hydroxy-6-methyl-5-oxo-2H-pyran <=> dTDP-3,4-dioxo-2,6-dideoxy-L-glucose (rxn15756)